PDC5 (SGD:S000004124)
Organism: Saccharomyces cerevisiae S288C
Type: Gene Ontology causal activity model

Annotated activities:
- PDC5 has branched-chain-2-oxoacid decarboxylase activity [mutant phenotype: PMID 9546164]
- PDC5 acts in pyruvate fermentation to ethanol [direct assay: PMID 2185016]
- PDC5 acts in obsolete aromatic amino acid family catabolic process to alcohol via Ehrlich pathway [genetic interaction: PMID 12499363]
- PDC5 acts in L-phenylalanine catabolic process [genetic interaction: PMID 12499363]
- PDC5 acts in L-tryptophan catabolic process [genetic interaction: PMID 12499363]
- PDC5 has pyruvate decarboxylase activity [genetic interaction: PMID 2185016]
Other statements:
- PDC5 (located in cytoplasm) [high throughput direct assay: PMID 14562095]
- PDC5 (located in nucleus) [high throughput direct assay: PMID 14562095]